LSM1-7-PAT1 complex, variant LSM1B-LSM3B-LSM6B-PAT1H1
Organism: Arabidopsis thaliana
Complex Portal accession: CPX-1398
Assembly: Heterooctamer

A cytoplasmic complex essential for P-body formation and deadenylation-dependent decapping of mRNA thereby regulating mRNA decay and subsequent degradation by the 5-to-3-prime pathway. Loss of LMS1 subunits leads to a range of severe developmental abnormalities.

Properties: Based on data from mammalian and yeast orthologues the LSM1-7 ring forms first and subsequently binds Pat1 and the relevant mRNA. Arabidopsis has 2 loci for LSM1, LSM3 & LSM6 each and 3 for PAT1 resulting in a large range of variants.

Gene Ontology: P-body (GO:0000932); mRNA binding (GO:0003729); deadenylation-dependent decapping of nuclear-transcribed mRNA (GO:0000290); Lsm1-7-Pat1 complex (GO:1990726)

Components:
1. PAT1H1 (Protein PAT1 homolog 1, UniProt F4J077), 1 copy
2. LSM4 (Sm-like protein LSM4, UniProt F4K4E3), 1 copy
3. LSM6B (Sm-like protein LSM36B, UniProt O22823), 1 copy
4. LSM2 (Sm-like protein LSM2, UniProt Q1H595), 1 copy
5. LSM1B (Sm-like protein LSM1B, UniProt Q8LFL8), 1 copy
6. LSM3B (Sm-like protein LSM3B, UniProt Q9C6K5), 1 copy
7. LSM5 (Sm-like protein LSM5, UniProt Q9FKB0), 1 copy
8. LSM7 (Sm-like protein LSM7, UniProt Q9SI54), 1 copy

Evidence: biological system reconstruction evidence based on inference from background scientific knowledge used in manual assertion (ECO:0005547)
References: PMID 25603932, PMID 23221597, PMID 23620288